Pathway: coenzyme A biosynthesis
Organism: Pseudomonas putida (Arthrobacter siderocapsulatus)

Class: Cofactor biosynthesis

Sub-pathway: CoA from (R)-pantothenate
Step 5 of 5: Dephospho-CoA kinase, gene coaE, UniProt P36644, EC 2.7.1.24
  3'-dephospho-CoA + ATP = ADP + CoA + H(+) [RHEA:18245]
  Location: Cytoplasm
  Evidence for the pathway: by sequence model
